# Phthalate + Oxygen + NADH + H+ <=> Phthalate 3,4-cis-dihydrodiol + NAD+
KEGG reaction R09227

## Equation
Phthalate + Oxygen + NADH + H+ <=> Phthalate 3,4-cis-dihydrodiol + NAD+

## Compounds
- NAD+ (C00003, C21H28N7O14P2)
- NADH (C00004, C21H29N7O14P2)
- Oxygen (C00007, O2)
- H+ (C00080, H)
- Phthalate (C01606, C8H6O4)
- Phthalate 3,4-cis-dihydrodiol (C18314, C8H8O6)

## Substrate-product pairs
- NAD+ / NADH (RC00001)
- Phthalate / Phthalate 3,4-cis-dihydrodiol (RC00098)

## Pathways
- Polycyclic aromatic hydrocarbon degradation (map00624)
- Metabolic pathways (map01100)
- Microbial metabolism in diverse environments (map01120)
- Degradation of aromatic compounds (map01220)

## Modules
- Phthalate degradation, phthalate => protocatechuate (M00636)

## Enzymes
- (EC 1.14.12.-)

## Orthologs
- phthalate 3,4-dioxygenase subunit alpha (phtAa, K18251)
- phthalate 3,4-dioxygenase subunit beta (phtAb, K18252)
- phthalate 3,4-dioxygenase ferredoxin component (phtAc, K18253)
- phthalate 3,4-dioxygenase ferredoxin reductase component (phtAd, K18254)

## Comment
- phthalate 3,4-dioxygenase
